# Amino acid-polyamine-organocation (APC) superfamily, Cationic amino acid transporter (CAT) (TC 2.A.3.3)
Organism: Homo sapiens
Source: UniProt family, family

Members (5):
SLC7A1, SLC7A14, SLC7A2, SLC7A3, SLC7A4